Pathway figure: TP53 Pathway Inactivation in Embryonic and Somatic Cells—Relevance for Understanding (Germ Cell) Tumorigenesis
Paper: Mechanisms of TP53 Pathway Inactivation in Embryonic and Somatic Cells—Relevance for Understanding (Germ Cell) Tumorigenesis. Dennis M. Timmerman, et al. Int J Mol Sci. 2021 May;22(10):5377. PMC8161298, F7
Automatic matches of the figure's words to Homo sapiens gene names (unchecked): PTMS, MDM4, MEG3, CTCF, LATS2, MIR371A, MDM2
Automatic matches of the figure's words to Mus musculus gene names (unchecked): Ptms, Mdm4, Meg3, Ctcf, Lats2, Mdm2

Caption: The regulatory mechanisms of the P53 pathway. P53 is regulated by MDM2 and MDM4, which are all affected by the PTMs and are also determining each other’s activity. MDM2 is indirectly activated by miR-cluster 371a-3 and ANRIL, while it is inhibited by ARF and miR-339. MEG3, CTCF, TRIM proteins, and miR-125 can regulate P53 activity directly. All these regulatory mechanisms combined will lead to the inhibition or activation of P21 expression, leading to apoptosis, cell cycle arrest, or senescence. MDM2 and MDM4 are both able to inhibit DNA repair mechanisms, resulting in genomic instability.
